cis-abienol biosynthesis (MetaCyc pathway; reactions matched in BKMS-react)

1. (13E)-8alpha-hydroxylabd-13-en-15-yl diphosphate = geranylgeranyl diphosphate + H2O
   enzyme: copal-8-ol diphosphate hydratase (EC 4.2.1.133); alpha-copaene synthase (EC 4.2.3.133) [Arabidopsis thaliana TPS21]
   note: natural substrates
   ids: MetaCyc RXN-11772; BRENDA BR50121
2. (13E)-8alpha-hydroxylabd-13-en-15-yl diphosphate = cis-abienol + diphosphate
   enzyme: cis-abienol synthase (EC 4.2.3.140)
   note: natural substrates
   ids: MetaCyc RXN-13770; BRENDA BR50337
Gene names in square brackets are Swiss-Prot proteins with that EC number.